Drug group: Dibutepinephrine
KEGG drug group DG03315

Class:
  Cardiovascular agent
  DG01456 Adrenergic receptor agonist
  DG01450 alpha-Adrenergic receptor agonist

Members:
  Dibutepinephrine (USAN/INN)  Dibutepinephrine hydrochloride (USAN)
